NMDAR-mediated pathological signaling pathways following ischemic stroke
NMDA Receptor Mediated Mechanisms in the Post-Stroke Brain: From Physiology to Pathology. Han Gong, et al. Biomolecules. 2026 Jun;16(6). PMC13296956, F2

NMDAR-mediated pathological signaling pathways following ischemic stroke. The schematic illustrates the excitotoxic cascade triggered by cerebral ischemia. Cerebral ischemia triggers excessive glutamate release, leading to NMDAR over-activation and intracellular Ca2+ overload. (Left) The Ca2+-dependent CaMKII/ERK/CREB axis modulates BDNF expression; under pathological conditions, aberrant LTP induction contributes to post-stroke hyperexcitability. (Right) Alternatively, PSD-95/nNOS coupling promotes NO production, which inhibits the ERK pathway and stimulates mitochondrial ROS generation. These synergistic processes lead to impaired neuroplasticity and accelerate neuronal death

Text mining of the figure suggests these Homo sapiens genes: DLG4, NOS1, CAMK2G, EPHB2, MAPK1, MAPK3, BDNF, CREB1, CREB3, CREB5, CREB3L1, CREB3L2, CREB3L3, CREB3L4, CREM, ATF1, ATF2
